Galactosamine (part 3 of 3)
Mus musculus, Comparative Toxicogenomics Database, MeSH D005688

- Melatonin inhibits the reaction [[Galactosamine co-treated with Lipopolysaccharides] results in increased apoptotic DNA fragmentation], in Liver (PMID 17602819)
- (2-(4-(4-isopropoxybenzyl)-phenylamino) imidazoline) inhibits the reaction [ONO 1301 inhibits the reaction [[Galactosamine co-treated with lipopolysaccharide, E coli O55-B5] results in increased apoptotic process]], in Liver (PMID 28887131)
- 2-(4-morpholinyl)-8-phenyl-4H-1-benzopyran-4-one affects the reaction [GDF11 protein affects the reaction [[lipopolysaccharide, E coli O55-B5 co-treated with Galactosamine] affects apoptotic process]], in Hepatocytes (PMID 37934488)
- 3-Hydroxybutyric Acid promotes the reaction [[lipopolysaccharide, E coli O55-B5 co-treated with Galactosamine] results in increased apoptotic process], in Liver, Hepatocytes (PMID 31332890)
- Acetylcysteine inhibits the reaction [[Galactosamine co-treated with lipopolysaccharide, E coli O55-B5] results in increased apoptotic process], in Liver (PMID 28887131)
- ASAH2 protein inhibits the reaction [[Galactosamine co-treated with TNF protein] results in increased apoptotic process], in Hepatocytes (PMID 15946935)
- [Galactosamine co-treated with lipopolysaccharide, E coli O55-B5] results in increased apoptotic process, in Liver (PMID 28887131)
- [Galactosamine co-treated with lipopolysaccharide, Escherichia coli O111 B4] results in increased apoptotic process, in Liver (PMID 28125915)
- [Galactosamine co-treated with Lipopolysaccharides] results in increased apoptotic process, in Liver (PMID 17602819, 21146893, 31445927)
- [Galactosamine co-treated with TNF protein] results in increased apoptotic process, in Hepatocytes (PMID 15946935)
- [Galactosamine co-treated with TNF] results in increased apoptotic process, in Hepatocytes (PMID 9317155)
- GDF11 protein affects the reaction [[lipopolysaccharide, E coli O55-B5 co-treated with Galactosamine] affects apoptotic process], in Hepatocytes (PMID 37934488)
- idelalisib promotes the reaction [[Galactosamine co-treated with Lipopolysaccharides] results in increased apoptotic process], in Liver (PMID 31445927)
- [lipopolysaccharide, E coli O55-B5 co-treated with Galactosamine] affects apoptotic process, in Hepatocytes (PMID 37934488)
- [lipopolysaccharide, E coli O55-B5 co-treated with Galactosamine] results in increased apoptotic process, in Liver (PMID 24830863)
- [lipopolysaccharide, E coli O55-B5 co-treated with Galactosamine] results in increased apoptotic process, in Liver, Hepatocytes (PMID 31332890)
- Melatonin inhibits the reaction [[Galactosamine co-treated with Lipopolysaccharides] results in increased apoptotic process], in Liver (PMID 17602819)
- Miransertib promotes the reaction [[Galactosamine co-treated with Lipopolysaccharides] results in increased apoptotic process], in Liver (PMID 31445927)
- nilotinib inhibits the reaction [[Galactosamine co-treated with lipopolysaccharide, Escherichia coli O111 B4] results in increased apoptotic process], in Liver (PMID 28125915)
- N,N-dimethylsphingosine inhibits the reaction [ASAH2 protein inhibits the reaction [[Galactosamine co-treated with TNF protein] results in increased apoptotic process]], in Hepatocytes (PMID 15946935)
- ONO 1301 inhibits the reaction [[Galactosamine co-treated with lipopolysaccharide, E coli O55-B5] results in increased apoptotic process], in Liver (PMID 28887131)
- ORM1 inhibits the reaction [[Galactosamine co-treated with TNF] results in increased apoptotic process], in Hepatocytes (PMID 9317155)
- Rotenone inhibits the reaction [[lipopolysaccharide, E coli O55-B5 co-treated with Galactosamine] results in increased apoptotic process], in Liver (PMID 24830863)
- SERPINA1 inhibits the reaction [[Galactosamine co-treated with TNF] results in increased apoptotic process], in Hepatocytes (PMID 9317155)
- stattic inhibits the reaction [[Galactosamine co-treated with lipopolysaccharide, E coli O55-B5] results in increased apoptotic process], in Liver (PMID 28887131)
- [TNF protein co-treated with Galactosamine] results in increased apoptotic process, in Liver (PMID 9388267)
- Ursodeoxycholic Acid analog inhibits the reaction [[Galactosamine co-treated with Lipopolysaccharides] results in increased apoptotic process], in Liver (PMID 21146893)
- 2-(4-morpholinyl)-8-phenyl-4H-1-benzopyran-4-one affects the reaction [GDF11 protein affects the reaction [[Galactosamine co-treated with lipopolysaccharide, E coli O55-B5] affects cell population proliferation]], in Hepatocytes, Cell Line (PMID 37934488)
- [Galactosamine co-treated with lipopolysaccharide, E coli O55-B5] affects cell population proliferation, in Hepatocytes, Cell Line (PMID 37934488)
- GDF11 protein affects the reaction [[Galactosamine co-treated with lipopolysaccharide, E coli O55-B5] affects cell population proliferation], in Hepatocytes, Cell Line (PMID 37934488)
- [Lipopolysaccharides co-treated with Galactosamine] results in increased cellular response to DNA damage stimulus, in Liver (PMID 32453893)
- S-allylcysteine inhibits the reaction [[Lipopolysaccharides co-treated with Galactosamine] results in increased cellular response to DNA damage stimulus], in Liver (PMID 32453893)
- [Galactosamine co-treated with Lipopolysaccharides] results in increased cysteine-type endopeptidase activity, in Liver (PMID 31445927)
- idelalisib promotes the reaction [[Galactosamine co-treated with Lipopolysaccharides] results in increased cysteine-type endopeptidase activity], in Liver (PMID 31445927)
- Miransertib promotes the reaction [[Galactosamine co-treated with Lipopolysaccharides] results in increased cysteine-type endopeptidase activity], in Liver (PMID 31445927)
- 8-oxoberberine inhibits the reaction [[Lipopolysaccharides co-treated with Galactosamine] results in decreased cytoplasmic sequestering of NF-kappaB], in Liver (PMID 35691465)
- Berberine inhibits the reaction [[Lipopolysaccharides co-treated with Galactosamine] results in decreased cytoplasmic sequestering of NF-kappaB], in Liver (PMID 35691465)
- [Lipopolysaccharides co-treated with Galactosamine] results in decreased cytoplasmic sequestering of NF-kappaB, in Liver (PMID 35691465)
- Silymarin inhibits the reaction [[Lipopolysaccharides co-treated with Galactosamine] results in decreased cytoplasmic sequestering of NF-kappaB], in Liver (PMID 35691465)
- [Lipopolysaccharides co-treated with Galactosamine] results in decreased glutathione biosynthetic process, in Liver (PMID 30236599)
- Plant Extracts inhibits the reaction [[Lipopolysaccharides co-treated with Galactosamine] results in decreased glutathione biosynthetic process], in Liver (PMID 30236599)
- 8-oxoberberine inhibits the reaction [[Lipopolysaccharides co-treated with Galactosamine] results in increased glutathione metabolic process], in Liver (PMID 35691465)
- 8-oxoberberine inhibits the reaction [[[Lipopolysaccharides co-treated with Galactosamine] results in increased glutathione metabolic process] which results in decreased abundance of Glutathione], in Liver (PMID 35691465)
- Berberine inhibits the reaction [[Lipopolysaccharides co-treated with Galactosamine] results in increased glutathione metabolic process], in Liver (PMID 35691465)
- Berberine inhibits the reaction [[[Lipopolysaccharides co-treated with Galactosamine] results in increased glutathione metabolic process] which results in decreased abundance of Glutathione], in Liver (PMID 35691465)
- [Galactosamine co-treated with lipopolysaccharide, Escherichia coli O111 B4] affects glutathione metabolic process, in Liver (PMID 28125915)
- [[Galactosamine co-treated with lipopolysaccharide, Escherichia coli O111 B4] affects glutathione metabolic process] which results in decreased abundance of Glutathione, in Liver (PMID 28125915)
- Hemin inhibits the reaction [[Lipopolysaccharides co-treated with Galactosamine] results in increased glutathione metabolic process], in Liver (PMID 35691465)
- Hemin inhibits the reaction [[[Lipopolysaccharides co-treated with Galactosamine] results in increased glutathione metabolic process] which results in decreased abundance of Glutathione], in Liver (PMID 35691465)
- [Lipopolysaccharides co-treated with Galactosamine] results in increased glutathione metabolic process, in Liver (PMID 35691465)
- [[Lipopolysaccharides co-treated with Galactosamine] results in increased glutathione metabolic process] which results in decreased abundance of Glutathione, in Liver (PMID 35691465)
- nilotinib inhibits the reaction [[[Galactosamine co-treated with lipopolysaccharide, Escherichia coli O111 B4] affects glutathione metabolic process] which results in decreased abundance of Glutathione], in Liver (PMID 28125915)
- Silymarin inhibits the reaction [[Lipopolysaccharides co-treated with Galactosamine] results in increased glutathione metabolic process], in Liver (PMID 35691465)
- Silymarin inhibits the reaction [[[Lipopolysaccharides co-treated with Galactosamine] results in increased glutathione metabolic process] which results in decreased abundance of Glutathione], in Liver (PMID 35691465)
- zinc protoporphyrin inhibits the reaction [8-oxoberberine inhibits the reaction [[Lipopolysaccharides co-treated with Galactosamine] results in increased glutathione metabolic process]], in Liver (PMID 35691465)
- zinc protoporphyrin inhibits the reaction [8-oxoberberine inhibits the reaction [[[Lipopolysaccharides co-treated with Galactosamine] results in increased glutathione metabolic process] which results in decreased abundance of Glutathione]], in Liver (PMID 35691465)
- [Lipopolysaccharides co-treated with Galactosamine] results in increased glutathione transferase activity, in Liver (PMID 19153979)
- 8-oxoberberine promotes the reaction [[Lipopolysaccharides co-treated with Galactosamine] results in increased hemoglobin metabolic process], in Liver (PMID 35691465)
- 8-oxoberberine promotes the reaction [[[Lipopolysaccharides co-treated with Galactosamine] results in increased hemoglobin metabolic process] which results in increased abundance of Bilirubin], in Liver (PMID 35691465)
- 8-oxoberberine promotes the reaction [[[Lipopolysaccharides co-treated with Galactosamine] results in increased hemoglobin metabolic process] which results in increased abundance of Carbon Monoxide], in Liver (PMID 35691465)
- Hemin promotes the reaction [[Lipopolysaccharides co-treated with Galactosamine] results in increased hemoglobin metabolic process], in Liver (PMID 35691465)
- Hemin promotes the reaction [[[Lipopolysaccharides co-treated with Galactosamine] results in increased hemoglobin metabolic process] which results in increased abundance of Bilirubin], in Liver (PMID 35691465)
- Hemin promotes the reaction [[[Lipopolysaccharides co-treated with Galactosamine] results in increased hemoglobin metabolic process] which results in increased abundance of Carbon Monoxide], in Liver (PMID 35691465)
- [Lipopolysaccharides co-treated with Galactosamine] results in increased hemoglobin metabolic process, in Liver (PMID 35691465)
- [[Lipopolysaccharides co-treated with Galactosamine] results in increased hemoglobin metabolic process] which results in increased abundance of Bilirubin, in Liver (PMID 35691465)
- [[Lipopolysaccharides co-treated with Galactosamine] results in increased hemoglobin metabolic process] which results in increased abundance of Carbon Monoxide, in Liver (PMID 35691465)
- zinc protoporphyrin inhibits the reaction [8-oxoberberine promotes the reaction [[Lipopolysaccharides co-treated with Galactosamine] results in increased hemoglobin metabolic process]], in Liver (PMID 35691465)
- zinc protoporphyrin inhibits the reaction [8-oxoberberine promotes the reaction [[[Lipopolysaccharides co-treated with Galactosamine] results in increased hemoglobin metabolic process] which results in increased abundance of Bilirubin]], in Liver (PMID 35691465)
- zinc protoporphyrin inhibits the reaction [8-oxoberberine promotes the reaction [[[Lipopolysaccharides co-treated with Galactosamine] results in increased hemoglobin metabolic process] which results in increased abundance of Carbon Monoxide]], in Liver (PMID 35691465)
- [Galactosamine co-treated with lipopolysaccharide, Escherichia coli O111 B4] results in increased inflammatory response, in Liver (PMID 28125915)
- [Lipopolysaccharides co-treated with Galactosamine] results in increased inflammatory response, in Liver (PMID 32453893)
- nilotinib inhibits the reaction [[Galactosamine co-treated with lipopolysaccharide, Escherichia coli O111 B4] results in increased inflammatory response], in Liver (PMID 28125915)
- S-allylcysteine inhibits the reaction [[Lipopolysaccharides co-treated with Galactosamine] results in increased inflammatory response], in Liver (PMID 32453893)
- 6-methyl-2-(phenylethynyl)pyridine inhibits the reaction [[Lipopolysaccharides co-treated with Galactosamine] results in increased L-aspartate:2-oxoglutarate aminotransferase activity], in Plasma (PMID 19153979)
- Dextromethorphan inhibits the reaction [[lipopolysaccharide, Escherichia coli O111 B4 co-treated with Galactosamine] results in increased L-aspartate:2-oxoglutarate aminotransferase activity], in Serum (PMID 30822415)
- [lipopolysaccharide, Escherichia coli O111 B4 co-treated with Galactosamine] results in increased L-aspartate:2-oxoglutarate aminotransferase activity, in Serum (PMID 30822415)
- [Lipopolysaccharides co-treated with Galactosamine] results in increased L-aspartate:2-oxoglutarate aminotransferase activity, in Serum (PMID 32453893)
- [Lipopolysaccharides co-treated with Galactosamine] results in increased L-aspartate:2-oxoglutarate aminotransferase activity, in Plasma (PMID 19153979)
- S-allylcysteine inhibits the reaction [[Lipopolysaccharides co-treated with Galactosamine] results in increased L-aspartate:2-oxoglutarate aminotransferase activity], in Serum (PMID 32453893)
- (2-(4-(4-isopropoxybenzyl)-phenylamino) imidazoline) inhibits the reaction [ONO 1301 inhibits the reaction [[Galactosamine co-treated with lipopolysaccharide, E coli O55-B5] results in increased leukocyte migration involved in inflammatory response]], in Liver (PMID 28887131)
- beraprost inhibits the reaction [[Galactosamine co-treated with lipopolysaccharide, E coli O55-B5] results in increased leukocyte migration involved in inflammatory response], in Liver (PMID 28887131)
- [Galactosamine co-treated with lipopolysaccharide, E coli O55-B5] results in increased leukocyte migration involved in inflammatory response, in Liver (PMID 28887131)
- GDF11 protein affects the reaction [[lipopolysaccharide, E coli O55-B5 co-treated with Galactosamine] results in increased leukocyte migration involved in inflammatory response], in Hepatocytes (PMID 37934488)
- [lipopolysaccharide, E coli O55-B5 co-treated with Galactosamine] results in increased leukocyte migration involved in inflammatory response, in Hepatocytes (PMID 37934488)
- ONO 1301 inhibits the reaction [[Galactosamine co-treated with lipopolysaccharide, E coli O55-B5] results in increased leukocyte migration involved in inflammatory response], in Liver (PMID 28887131)
- stattic inhibits the reaction [[Galactosamine co-treated with lipopolysaccharide, E coli O55-B5] results in increased leukocyte migration involved in inflammatory response], in Liver (PMID 28887131)
- 6-methyl-2-(phenylethynyl)pyridine inhibits the reaction [[Lipopolysaccharides co-treated with Galactosamine] results in increased lipid catabolic process], in Liver (PMID 19153979)
- [Galactosamine co-treated with lipopolysaccharide, Escherichia coli O111 B4] affects lipid catabolic process, in Liver (PMID 28125915)
- [[Galactosamine co-treated with lipopolysaccharide, Escherichia coli O111 B4] affects lipid catabolic process] which results in increased abundance of Malondialdehyde, in Liver (PMID 28125915)
- [lipopolysaccharide, E coli O55-B5 co-treated with Galactosamine] results in increased lipid catabolic process, in Liver (PMID 24830863)
- [Lipopolysaccharides co-treated with Galactosamine] affects lipid catabolic process, in Liver (PMID 32453893)
- [[Lipopolysaccharides co-treated with Galactosamine] affects lipid catabolic process] which results in increased abundance of Malondialdehyde, in Liver (PMID 32453893)
- [Lipopolysaccharides co-treated with Galactosamine] results in increased lipid catabolic process, in Plasma (PMID 19153979)
- [Lipopolysaccharides co-treated with Galactosamine] results in increased lipid catabolic process, in Liver (PMID 30236599)
- Plant Extracts inhibits the reaction [[Lipopolysaccharides co-treated with Galactosamine] results in increased lipid catabolic process], in Liver (PMID 30236599)
- S-allylcysteine inhibits the reaction [[[Lipopolysaccharides co-treated with Galactosamine] affects lipid catabolic process] which results in increased abundance of Malondialdehyde], in Liver (PMID 32453893)
- Silymarin inhibits the reaction [[Lipopolysaccharides co-treated with Galactosamine] results in increased lipid catabolic process], in Liver (PMID 30236599)
- 2-chloro-5-nitrobenzanilide inhibits the reaction [geraniol inhibits the reaction [[lipopolysaccharide, E coli O55-B5 co-treated with Galactosamine] results in increased lipid oxidation]], in Liver (PMID 30550845)
- 2-chloro-5-nitrobenzanilide inhibits the reaction [geraniol inhibits the reaction [[[lipopolysaccharide, E coli O55-B5 co-treated with Galactosamine] results in increased lipid oxidation] which results in increased abundance of Malondialdehyde]], in Liver (PMID 30550845)
- 8-oxoberberine inhibits the reaction [[Lipopolysaccharides co-treated with Galactosamine] results in increased lipid oxidation], in Liver (PMID 35691465)
- 8-oxoberberine inhibits the reaction [[[Lipopolysaccharides co-treated with Galactosamine] results in increased lipid oxidation] which results in increased abundance of Malondialdehyde], in Liver (PMID 35691465)
- Berberine inhibits the reaction [[Lipopolysaccharides co-treated with Galactosamine] results in increased lipid oxidation], in Liver (PMID 35691465)
- Berberine inhibits the reaction [[[Lipopolysaccharides co-treated with Galactosamine] results in increased lipid oxidation] which results in increased abundance of Malondialdehyde], in Liver (PMID 35691465)
- geraniol inhibits the reaction [[lipopolysaccharide, E coli O55-B5 co-treated with Galactosamine] results in increased lipid oxidation], in Liver (PMID 30550845)
- geraniol inhibits the reaction [[[lipopolysaccharide, E coli O55-B5 co-treated with Galactosamine] results in increased lipid oxidation] which results in increased abundance of Malondialdehyde], in Liver (PMID 30550845)
- Hemin inhibits the reaction [[Lipopolysaccharides co-treated with Galactosamine] results in increased lipid oxidation], in Liver (PMID 35691465)
- Hemin inhibits the reaction [[[Lipopolysaccharides co-treated with Galactosamine] results in increased lipid oxidation] which results in increased abundance of Malondialdehyde], in Liver (PMID 35691465)
- [lipopolysaccharide, E coli O55-B5 co-treated with Galactosamine] results in increased lipid oxidation, in Liver (PMID 30550845)
- [[lipopolysaccharide, E coli O55-B5 co-treated with Galactosamine] results in increased lipid oxidation] which results in increased abundance of Malondialdehyde, in Liver (PMID 30550845)
- [Lipopolysaccharides co-treated with Galactosamine] results in increased lipid oxidation, in Liver (PMID 35691465)
- [[Lipopolysaccharides co-treated with Galactosamine] results in increased lipid oxidation] which results in increased abundance of Malondialdehyde, in Liver (PMID 35691465)
- Silymarin inhibits the reaction [[Lipopolysaccharides co-treated with Galactosamine] results in increased lipid oxidation], in Liver (PMID 35691465)
- Silymarin inhibits the reaction [[[Lipopolysaccharides co-treated with Galactosamine] results in increased lipid oxidation] which results in increased abundance of Malondialdehyde], in Liver (PMID 35691465)
- zinc protoporphyrin inhibits the reaction [8-oxoberberine inhibits the reaction [[Lipopolysaccharides co-treated with Galactosamine] results in increased lipid oxidation]], in Liver (PMID 35691465)
- zinc protoporphyrin inhibits the reaction [8-oxoberberine inhibits the reaction [[[Lipopolysaccharides co-treated with Galactosamine] results in increased lipid oxidation] which results in increased abundance of Malondialdehyde]], in Liver (PMID 35691465)
- 2-(4-morpholinyl)-8-phenyl-4H-1-benzopyran-4-one affects the reaction [GDF11 protein affects the reaction [[lipopolysaccharide, E coli O55-B5 co-treated with Galactosamine] results in increased necrotic cell death]], in Hepatocytes (PMID 37934488)
- [Galactosamine co-treated with lipopolysaccharide, Escherichia coli O111 B4] results in increased necrotic cell death, in Liver (PMID 28125915)
- GDF11 protein affects the reaction [[lipopolysaccharide, E coli O55-B5 co-treated with Galactosamine] results in increased necrotic cell death], in Hepatocytes (PMID 37934488)
- [lipopolysaccharide, E coli O55-B5 co-treated with Galactosamine] results in increased necrotic cell death, in Hepatocytes (PMID 37934488)
- nilotinib inhibits the reaction [[Galactosamine co-treated with lipopolysaccharide, Escherichia coli O111 B4] results in increased necrotic cell death], in Liver (PMID 28125915)
- 8-oxoberberine inhibits the reaction [[Lipopolysaccharides co-treated with Galactosamine] results in increased negative regulation of superoxide dismutase activity], in Liver (PMID 35691465)
- Berberine inhibits the reaction [[Lipopolysaccharides co-treated with Galactosamine] results in increased negative regulation of superoxide dismutase activity], in Liver (PMID 35691465)
- Hemin inhibits the reaction [[Lipopolysaccharides co-treated with Galactosamine] results in increased negative regulation of superoxide dismutase activity], in Liver (PMID 35691465)
- [Lipopolysaccharides co-treated with Galactosamine] results in increased negative regulation of superoxide dismutase activity, in Liver (PMID 35691465)
- Silymarin inhibits the reaction [[Lipopolysaccharides co-treated with Galactosamine] results in increased negative regulation of superoxide dismutase activity], in Liver (PMID 35691465)
- zinc protoporphyrin inhibits the reaction [8-oxoberberine inhibits the reaction [[Lipopolysaccharides co-treated with Galactosamine] results in increased negative regulation of superoxide dismutase activity]], in Liver (PMID 35691465)
- [Lipopolysaccharides co-treated with Galactosamine] affects nitric oxide metabolic process, in Liver (PMID 32453893)
- [[Lipopolysaccharides co-treated with Galactosamine] affects nitric oxide metabolic process] which results in increased abundance of Nitrites, in Liver (PMID 32453893)
- [Galactosamine co-treated with Lipopolysaccharides] results in increased positive regulation of apoptotic process, in Liver (PMID 25637945)
- SESN2 protein inhibits the reaction [[Galactosamine co-treated with Lipopolysaccharides] results in increased positive regulation of apoptotic process], in Liver (PMID 25637945)
- geraniol inhibits the reaction [[lipopolysaccharide, E coli O55-B5 co-treated with Galactosamine] results in increased positive regulation of cellular extravasation], in Liver, Leukocytes (PMID 30550845)
- [lipopolysaccharide, E coli O55-B5 co-treated with Galactosamine] results in increased positive regulation of cellular extravasation, in Liver, Leukocytes (PMID 30550845)
- 1-hydroxyalantolactone inhibits the reaction [[TNF protein co-treated with Galactosamine] results in increased positive regulation of cytokine production involved in inflammatory response], in Liver (PMID 25200604)
- geraniol inhibits the reaction [[lipopolysaccharide, E coli O55-B5 co-treated with Galactosamine] results in increased positive regulation of necrotic cell death], in Liver (PMID 30550845)
- [lipopolysaccharide, E coli O55-B5 co-treated with Galactosamine] results in increased positive regulation of necrotic cell death, in Liver (PMID 30550845)
- Glycyrrhetinic Acid inhibits the reaction [[lipopolysaccharide, Escherichia coli O111 B4 co-treated with Galactosamine] results in increased positive regulation of p38MAPK cascade], in Liver (PMID 28213090)
- [lipopolysaccharide, Escherichia coli O111 B4 co-treated with Galactosamine] results in increased positive regulation of p38MAPK cascade, in Liver (PMID 28213090)
- 8-oxoberberine inhibits the reaction [[Lipopolysaccharides co-treated with Galactosamine] results in increased positive regulation of protein localization to nucleus], in Liver (PMID 35691465)
- 8-oxoberberine inhibits the reaction [[[Lipopolysaccharides co-treated with Galactosamine] results in increased positive regulation of protein localization to nucleus] which affects the localization of RELA protein], in Liver (PMID 35691465)
- 8-oxoberberine promotes the reaction [[Lipopolysaccharides co-treated with Galactosamine] results in increased positive regulation of protein localization to nucleus], in Liver (PMID 35691465)
- 8-oxoberberine promotes the reaction [[[Lipopolysaccharides co-treated with Galactosamine] results in increased positive regulation of protein localization to nucleus] which affects the localization of NFE2L2 protein], in Liver (PMID 35691465)
- Berberine inhibits the reaction [[Lipopolysaccharides co-treated with Galactosamine] results in increased positive regulation of protein localization to nucleus], in Liver (PMID 35691465)
- Berberine inhibits the reaction [[[Lipopolysaccharides co-treated with Galactosamine] results in increased positive regulation of protein localization to nucleus] which affects the localization of RELA protein], in Liver (PMID 35691465)
- [Lipopolysaccharides co-treated with Galactosamine] results in increased positive regulation of protein localization to nucleus, in Liver (PMID 35691465)
- [[Lipopolysaccharides co-treated with Galactosamine] results in increased positive regulation of protein localization to nucleus] which affects the localization of NFE2L2 protein, in Liver (PMID 35691465)
- [[Lipopolysaccharides co-treated with Galactosamine] results in increased positive regulation of protein localization to nucleus] which affects the localization of RELA protein, in Liver (PMID 35691465)
- Silymarin inhibits the reaction [[Lipopolysaccharides co-treated with Galactosamine] results in increased positive regulation of protein localization to nucleus], in Liver (PMID 35691465)
- Silymarin inhibits the reaction [[[Lipopolysaccharides co-treated with Galactosamine] results in increased positive regulation of protein localization to nucleus] which affects the localization of RELA protein], in Liver (PMID 35691465)
- Silymarin promotes the reaction [[Lipopolysaccharides co-treated with Galactosamine] results in increased positive regulation of protein localization to nucleus], in Liver (PMID 35691465)
- Silymarin promotes the reaction [[[Lipopolysaccharides co-treated with Galactosamine] results in increased positive regulation of protein localization to nucleus] which affects the localization of NFE2L2 protein], in Liver (PMID 35691465)
- Acetylcysteine inhibits the reaction [[Galactosamine co-treated with lipopolysaccharide, E coli O55-B5] results in increased reactive oxygen species biosynthetic process], in Liver (PMID 28887131)
- beraprost inhibits the reaction [[Galactosamine co-treated with lipopolysaccharide, E coli O55-B5] results in increased reactive oxygen species biosynthetic process], in Liver (PMID 28887131)
- [Galactosamine co-treated with lipopolysaccharide, E coli O55-B5] results in increased reactive oxygen species biosynthetic process, in Liver (PMID 28887131)
- ONO 1301 inhibits the reaction [[Galactosamine co-treated with lipopolysaccharide, E coli O55-B5] results in increased reactive oxygen species biosynthetic process], in Liver (PMID 28887131)
- stattic inhibits the reaction [[Galactosamine co-treated with lipopolysaccharide, E coli O55-B5] results in increased reactive oxygen species biosynthetic process], in Liver (PMID 28887131)
- [Lipopolysaccharides co-treated with Galactosamine] affects reactive oxygen species metabolic process, in Liver (PMID 32453893)
- [[Lipopolysaccharides co-treated with Galactosamine] affects reactive oxygen species metabolic process] which results in increased abundance of Reactive Oxygen Species, in Liver (PMID 32453893)
- S-allylcysteine inhibits the reaction [[[Lipopolysaccharides co-treated with Galactosamine] affects reactive oxygen species metabolic process] which results in increased abundance of Reactive Oxygen Species], in Liver (PMID 32453893)
- [Galactosamine co-treated with lipopolysaccharide, Escherichia coli O111 B4] results in decreased superoxide dismutase activity, in Liver (PMID 28125915)
- [Lipopolysaccharides co-treated with Galactosamine] results in decreased superoxide dismutase activity, in Liver (PMID 32453893)
- nilotinib inhibits the reaction [[Galactosamine co-treated with lipopolysaccharide, Escherichia coli O111 B4] results in decreased superoxide dismutase activity], in Liver (PMID 28125915)
- S-allylcysteine inhibits the reaction [[Lipopolysaccharides co-treated with Galactosamine] results in decreased superoxide dismutase activity], in Liver (PMID 32453893)
